verrucarol
Danio rerio, Comparative Toxicogenomics Database, MeSH C011140

Effects on cell and tissue processes:
- [Cadmium affects metabolic process] which results in increased abundance of verrucarol, in Intestines (PMID 39288879)
- [[Cadmium co-treated with [Polypropylenes results in increased abundance of Microplastics]] affects metabolic process] which results in increased abundance of verrucarol, in Intestines (PMID 39288879)
- [[Polypropylenes results in increased abundance of Microplastics] which affects metabolic process] which results in increased abundance of verrucarol, in Intestines (PMID 39288879)
- [[Polyvinyl Chloride results in increased abundance of Microplastics] which affects metabolic process] which results in increased abundance of verrucarol, in Intestines (PMID 39288879)
